Possible Homo sapiens genes, matched automatically to the figure's text: NOTCH1, GPR19, PDK4

Caption: Adropin regulates various signaling pathways to enhance insulin sensitivity, glucose metabolism, motor coordination, and endothelial function. In neurons (A), adropin binds to the Notch ligand NB3 to activate Notch1 signaling and regulate brain development. In addition, adropin activates mitogen-activated protein kinase (MAPK) signaling in endothelial cells (B) through either the VEGF receptor 2 (VEGFR2) [to increase nitric oxide (NO) bioavailability via endothelial NO synthase (eNOS) upregulation], or in cardiomyocytes (C) through G-protein coupled receptor 19 (GPR19) [to regulate pyruvate dehydrogenase kinase 4 (PDK4) expression and increase pyruvate dehydrogenase (PDH) activity]. Note: In this figure, VEGFR2 is represented as a plasma membrane receptor, but it has not yet been determined whether it acts as an extracellular receptor, or as part of an endosomal pathway, in adropin signaling (). Figure produced with license using Biorender software.
Paper: Adropin: a hepatokine modulator of vascular function and cardiac fuel metabolism. Bellina A. S. Mushala, et al. Am J Physiol Heart Circ Physiol. 2021 Jan 1;320(1):H238-H244. PMC7847067, F1
Pathway figure: Adropin: a hepatokine modulator of vascular function and cardiac fuel metabolism
